MNXR118147: gamma-coniceine hydroxylase

Reaction: a reduced two electron carrier (MNXM36) + gamma-Coniceine (MNXM5994) + O2 (MNXM735438) = Acceptor (MNXM8975) + conhydrinone (MNXM97500) + H2O (WATER)
Not balanced or not checked.
Compounds:
- a reduced two electron carrier (MNXM36; metacycM:Donor-H2), H4*, charge 0, SMILES [H][*]([H])([H])[H]
- gamma-Coniceine (MNXM5994; chebi:10561), C8H15N, charge 0, SMILES CCCC1=NCCCC1
- O2 (MNXM735438; chebi:15379), O2, charge 0, SMILES O=O
- Acceptor (MNXM8975; keggC:C00028)
- conhydrinone (MNXM97500; chebi:139381), C8H15NO, charge 0, SMILES CCC(=O)C1CCCCN1
- H2O (WATER; mnx:WATER), H2O, charge 0, SMILES [H]O[H]
EC numbers: 1.14.99

The same reaction in each source database:
- MetaCyc RXN-13525 (gamma-coniceine hydroxylase): gamma-coniceine + dioxygen + a reduced two electron carrier => conhydrinone + H2O + an oxidized electron carrier
- ModelSEED rxn44653 (gamma-coniceine hydroxylase): O2 + gamma-Coniceine + Donor-H2 = H2O + Acceptor + conhydrinone
